CDC45 (Homo sapiens): relations recorded in Comparative Toxicogenomics Database
Gene-to-gene relations here were derived automatically, often by joining two papers through a shared chemical. They need not mean that one gene acts on the other.

CDC45 has its state changed by AQP7 [PMID 11972053, 32406909]; AQP9 [PMID 11972053, 19341753, 32406909]; AS3MT [PMID 28537708, 32406909]; CTSL [PMID 23968587, 32406909]; GSTO1 [PMID 16930657, 32406909]; PNP [PMID 12928150, 19248796, 32406909]; SLCO1B1 [PMID 16479312, 32406909].
CDC45 is affected by (-)-demecolcine [PMID 23649840]; 17beta-estradiol [PMID 16474171]; 2,3,7,8-tetrachlorodibenzodioxine [PMID 14761676, 21570461, 21632981, 21802500, 22574217, 32109520]; 3,3',5-triiodo-L-thyronine [PMID 14761676]; 4,4'-sulfonyldiphenol [PMID 27685785]; 5-fluorouracil [PMID 15342418, 16557594]; 5-formyltetrahydrofolic acid [PMID 15342418]; Arsenic Trioxide [PMID 19128835]; Copper [PMID 20971185]; Dasatinib [PMID 20579391]; Enterolactone [PMID 19167446]; GW 3965 [PMID 31437187]; GW 4064 [PMID 31437187]; Glyphosate [PMID 31295307]; Lasiocarpine [PMID 32234424]; PhIP [PMID 16120219]; Resveratrol [PMID 19167446]; Zinc deficiency [PMID 22171008]; acrolein [PMID 32699268]; acrylamide [PMID 32763439]; aflatoxin B1 [PMID 22100608]; all-trans-retinoic acid [PMID 16054129, 20530235, 33167477]; alpha-pinene [PMID 32699268]; arsenite(3-) [PMID 32406909]; atrazine [PMID 22378314].
CDC45 is affected by azathioprine [PMID 22623647]; azoxystrobin [PMID 33512557]; benzo[a]pyrene [PMID 16120219, 20064835, 21802500, 30157460, 32234424]; benzo[e]pyrene [PMID 30157460]; bisphenol A [PMID 16474171, 25181051, 29027980, 29275510, 30816183, 30903817 and 2 more]; calcitriol [PMID 21592394]; cannabidiol [PMID 36519830]; carbamazepine [PMID 25979313]; cisplatin [PMID 27594783]; coumestrol [PMID 19167446]; cryptolepine [PMID 16120219]; cyclosporin A [PMID 25562108]; deguelin [PMID 33512557]; dicrotophos [PMID 28302478]; dioxygen [PMID 26516004]; doxorubicin [PMID 30031762]; etoposide [PMID 16120219]; genistein [PMID 16474171]; geraniol [PMID 27683099]; lucanthone [PMID 21148553]; menadione [PMID 20044591]; methamphetamine [PMID 25290377]; methapyrilene [PMID 30157460]; nickel atom [PMID 25583101]; ozone [PMID 32699268].
CDC45 is affected by palbociclib [PMID 22869556]; paracetamol [PMID 22230336, 33387578]; perfluorooctanoic acid [PMID 36326898]; phenethyl isothiocyanate [PMID 26678675]; phenobarbital [PMID 19159669, 23091169]; piroxicam [PMID 21858171]; polychlorobiphenyl [PMID 16474171]; propanal [PMID 26079696]; quercetin [PMID 21632981, 23727915]; rotenone [PMID 33512557]; silver(1+) nitrate [PMID 22831968]; simvastatin [PMID 17428261]; sodium arsenite [PMID 29301061]; sunitinib [PMID 31533062]; testosterone [PMID 21592394]; thapsigargin [PMID 22378314]; triclosan [PMID 30510588]; troglitazone [PMID 19140230]; urethane [PMID 28818685]; volatile organic compound [PMID 32699268]; zoledronic acid [PMID 24714768].
CDC45 is in a complex with G3BP1.